dimethyl sulfoxide degradation (MetaCyc pathway; reactions matched in BKMS-react)

1. dimethyl sulfoxide + NADPH + H+ = dimethyl sulfide + H2O + NADP+
   enzyme:  (EC 1.8.1.M2)
   note: natural substrates
   ids: MetaCyc RXN-9739
2. dimethyl sulfoxide + NADH + H+ = dimethyl sulfide + H2O + NAD+
   enzyme:  (EC 1.8.1.M2)
   note: natural substrates
   ids: MetaCyc RXN-9739_WOP
Gene names in square brackets are Swiss-Prot proteins with that EC number.